Fatty acid biosynthesis in Kluyveromyces lactis (strain ATCC 8585 / CBS 2359 / DSM 70799 / NBRC 1267 / NRRL Y-1140 / WM37) (Yeast) (Candida sphaerica)

Class: Lipid metabolism

Member: Very-long-chain 3-oxoacyl-CoA reductase, gene KLLA0B09812g, UniProt Q6CVS4, EC 1.1.1.330
  a very-long-chain (3R)-3-hydroxyacyl-CoA + NADP(+) = a very-long-chain 3-oxoacyl-CoA + NADPH + H(+) [RHEA:48680]
  Location: Endoplasmic reticulum membrane; Single-pass membrane protein
  Evidence for the pathway: by similarity
